Category: MICROPHTHALMIA, ISOLATED, WITH COLOBOMA 6
Organism: Homo sapiens
Source: DisGeNet, disease

Members (2):
1. GDF3, GDF6